Relations of Homo sapiens BRD1 in Comparative Toxicogenomics Database, through Pathway Commons
Gene-to-gene relations here were derived automatically, often by joining two papers through a shared chemical. They need not mean that one gene acts on the other.

BRD1 has its expression controlled by NOG [PMID 27188386].
BRD1 has its state changed by AQP7 [PMID 11972053, 32406909]; AQP9 [PMID 11972053, 19341753, 32406909]; AS3MT [PMID 28537708, 32406909]; CTSL [PMID 23968587, 32406909]; GSTO1 [PMID 16930657, 32406909]; OGA; PNP [PMID 12928150, 19248796, 32406909]; SLCO1B1 [PMID 16479312, 32406909].
BRD1 is affected by (-)-epigallocatechin 3-gallate [PMID 22079256]; 2-palmitoylglycerol [PMID 37199045]; Arsenic [PMID 25304211]; CGP 52608 [PMID 28238834]; FR900359 [PMID 37730182]; N(alpha)-methyl-L-tryptophan [PMID 31054353]; N,N,N',N'-tetrakis(2-pyridylmethyl)ethylenediamine [PMID 12756304]; acrolein [PMID 32699268]; all-trans-retinoic acid [PMID 33167477]; alpha-pinene [PMID 32699268]; aristolochic acid A [PMID 33212167]; arsenite(3-) [PMID 32406909]; benzo[a]pyrene [PMID 27901495]; benzo[a]pyrene diol epoxide I [PMID 19150397]; caffeine [PMID 35688186]; cisplatin [PMID 27392435]; coumarin [PMID 35688186]; cyclosporin A [PMID 20106945, 25562108, 27989131]; dorsomorphin [PMID 27188386]; enzyme inhibitor [PMID 23301498]; formaldehyde [PMID 20655997]; methylarsonous acid [PMID 18448484]; ozone [PMID 32699268]; potassium chromate [PMID 22079256]; potassium dichromate [PMID 23718831].
BRD1 is affected by sodium arsenite [PMID 18448484]; sunitinib [PMID 31533062]; valproic acid [PMID 17963808, 23179753, 25979313, 26272509, 27188386, 28001369 and 1 more]; volatile organic compound [PMID 32699268]; zinc sulfate [PMID 12756304].
BRD1 is in a complex with G3BP1; RORA.